Regulon: BglR regulon
Organism: Alteromonadales bacterium TW-7
Source: RegPrecise 3
Regulator type: Transcription factor
Regulation mode: repressor
Size: 14 genes in 6 operons
Method: comparative genomics reconstruction; positions are relative to the first gene's start codon
Biological process: Beta-glucosides utilization
Effector: Beta-glucoside
Regulator family: LacI
Regulator locus tag: ATW7_07864, ATW7_08004
Regulog: BglR - Alteromonadales

Regulated operons:
Operon lamA-omp(Bgl)2
  Sites: ATTTGTAAGCGCTTACAATT at -120 (score 6.5); AAATGTAAGCGCTTACAGAA at -92 (score 6.1)
  lamA (ATW7_02192): Beta-glucanase precursor (EC 3.2.1.73)
  omp(Bgl)2 (ATW7_02187): Predicted beta-glucoside specific TonB-dependent outer membrane receptor
Operon omp(Bgl)1-trpH1-trpH2
  Sites: TTCTGGAAGCGCTTCCACAT at -140 (score 5); TTCTGGAAGCGCTTCCACAC at -100 (score 4.7)
  omp(Bgl)1 (ATW7_07974): Predicted beta-glucoside specific TonB-dependent outer membrane receptor
  trpH1 (ATW7_07979): putative tryptophan halogenase
  trpH2 (ATW7_07984): putative tryptophan halogenase
Operon glcP-bglA2
  Site: CTGTGAAAGCGCTTACATTT at -132 (score 6.2)
  glcP (ATW7_07849): Predicted glucose transporter in beta-glucoside utilization gene cluster
  bglA2 (ATW7_07844): Periplasmic beta-glucosidase (EC 3.2.1.21)
Operon bglA2
  Site: AGTTGGAAGCGCTTCCATAA at -173 (score 5.4)
  bglA2 (ATW7_07989): Periplasmic beta-glucosidase (EC 3.2.1.21)
Operon bglA1-bglT-bglR
  Site: AAATGTAAGCGCTTTCACAG at -146 (score 6)
  bglA1 (ATW7_07854): Cytoplasmic beta-glucosidase (EC 3.2.1.21)
  bglT (ATW7_07859): Predicted beta-glucoside transporter, GPH family
  bglR (ATW7_07864): Transcriptional regulator of beta-glucosides utilization, LacI family
Operon bglA1-bglT2-bglR
  Sites: ATATGGAAGCGCTTCCTGAA at -129 (score 4.8); TTATGGAAGCGCTTCCAACT at -71 (score 5.5)
  bglA1 (ATW7_07994): Cytoplasmic beta-glucosidase (EC 3.2.1.21)
  bglT2 (ATW7_07999): Predicted beta-glucoside transporter, MFS family
  bglR (ATW7_08004): Transcriptional regulator of beta-glucosides utilization, LacI family
